Flumethasone Pivalate
Organism: Homo sapiens

Receptors in cell-cell communication lists:
NR3C1 (Glucocorticoid receptor): listed by MetaLinksDB; metabolite binding; score 800; metabolite activation